Reduced adrenal ferredoxin
KEGG compound C00662
Also called: Reduced adrenodoxin

Reactions
  Cholesterol + Oxygen + 2 H+ + 2 Reduced adrenal ferredoxin <=> 20alpha-Hydroxycholesterol + H2O + 2 Oxidized adrenal ferredoxin (R01454, EC 1.14.15.6)
  Cholesterol + Oxygen + 2 Reduced adrenal ferredoxin + 2 H+ <=> 22(R)-Hydroxycholesterol + H2O + 2 Oxidized adrenal ferredoxin (R02723, EC 1.14.15.6)
  Cholesterol + 3 Oxygen + 6 H+ + 6 Reduced adrenal ferredoxin <=> 4-Methylpentanal + Pregnenolone + 4 H2O + 6 Oxidized adrenal ferredoxin (R02724, EC 1.14.15.6)
  2 Reduced adrenal ferredoxin + Androstenedione + Oxygen + 2 H+ <=> 11beta-Hydroxyandrost-4-ene-3,17-dione + 2 Oxidized adrenal ferredoxin + H2O (R02725, EC 1.14.15.4)
  2 Reduced adrenal ferredoxin + Steroid + Oxygen + 2 H+ <=> 11beta-Hydroxysteroid + 2 Oxidized adrenal ferredoxin + H2O (R02726, EC 1.14.15.4)
  Corticosterone + 2 Reduced adrenal ferredoxin + Oxygen + 2 H+ <=> 18-Hydroxycorticosterone + 2 Oxidized adrenal ferredoxin + H2O (R03262, EC 1.14.15.4, 1.14.15.5)
  18-Hydroxycorticosterone + Reduced adrenal ferredoxin + Oxygen <=> Aldosterone + Oxidized adrenal ferredoxin + 2 H2O (R03263, EC 1.14.15.4, 1.14.15.5)
  3alpha,7alpha,12alpha,26-Tetrahydroxy-5beta-cholestane + Oxygen + 2 H+ + 2 Reduced adrenal ferredoxin <=> 3alpha,7alpha,12alpha-Trihydroxy-5beta-cholestan-26-al + 2 H2O + 2 Oxidized adrenal ferredoxin (R03507, EC 1.14.15.15)
  Calcidiol + 2 Reduced adrenal ferredoxin + 2 H+ + Oxygen <=> Calcitriol + Oxidized adrenal ferredoxin + H2O (R03610, EC 1.14.15.18)
  20alpha,22beta-Dihydroxycholesterol + Oxygen + 2 Reduced adrenal ferredoxin + 2 H+ <=> 4-Methylpentanal + Pregnenolone + 2 H2O + 2 Oxidized adrenal ferredoxin (R03933, EC 1.14.15.6)
  17alpha,20alpha-Dihydroxycholesterol + 2 Oxygen + 4 H+ + 4 Reduced adrenal ferredoxin <=> 17alpha-Hydroxypregnenolone + 4-Methylpentanal + 3 H2O + 4 Oxidized adrenal ferredoxin (R04676, EC 1.14.15.6)
  3alpha,7alpha-Dihydroxy-5beta-cholestane + Oxygen + 2 H+ + 2 Reduced adrenal ferredoxin <=> 3alpha,7alpha,26-Trihydroxy-5beta-cholestane + H2O + 2 Oxidized adrenal ferredoxin (R04806, EC 1.14.15.15)
  3alpha,7alpha,12alpha-Trihydroxy-5beta-cholestane + Oxygen + 2 H+ + 2 Reduced adrenal ferredoxin <=> 3alpha,7alpha,12alpha,26-Tetrahydroxy-5beta-cholestane + H2O + 2 Oxidized adrenal ferredoxin (R04807, EC 1.14.15.15)
  20alpha-Hydroxycholesterol + Oxygen + 2 Reduced adrenal ferredoxin + 2 H+ <=> 20alpha,22beta-Dihydroxycholesterol + H2O + 2 Oxidized adrenal ferredoxin (R04854, EC 1.14.15.6)
  22(R)-Hydroxycholesterol + Oxygen + 2 Reduced adrenal ferredoxin + 2 H+ <=> 20alpha,22beta-Dihydroxycholesterol + H2O + 2 Oxidized adrenal ferredoxin (R04855, EC 1.14.15.6)
  2,22-Dideoxyecdysone + Oxygen + 2 Reduced adrenal ferredoxin + 2 H+ <=> 2-Deoxyecdysone + 2 Oxidized adrenal ferredoxin + H2O (R08134, EC 1.14.15.44, 1.14.-.-)
  2,22-Dideoxy-3-dehydroecdysone + Oxygen + 2 Reduced adrenal ferredoxin + 2 H+ <=> 3-Dehydro-2-deoxyecdysone + 2 Oxidized adrenal ferredoxin + H2O (R08138, EC 1.14.15.44, 1.14.-.-)
  Cholesterol + Oxygen + 2 H+ + 2 Reduced adrenal ferredoxin <=> Cholest-5-ene-3beta,26-diol + H2O + 2 Oxidized adrenal ferredoxin (R08505, EC 1.14.15.15)
  3alpha,7alpha-Dihydroxy-5beta-cholestan-26-al + Oxygen + 2 H+ + 2 Reduced adrenal ferredoxin <=> 3alpha,7alpha-Dihydroxy-5beta-cholestanate + H2O + 2 Oxidized adrenal ferredoxin (R08760, EC 1.14.15.15)
  3alpha,7alpha,12alpha-Trihydroxy-5beta-cholestan-26-al + Oxygen + 2 H+ + 2 Reduced adrenal ferredoxin <=> 3alpha,7alpha,12alpha-Trihydroxy-5beta-cholestanoate + H2O + 2 Oxidized adrenal ferredoxin (R08761, EC 1.14.15.15)
  11-Deoxycorticosterone + 3 Reduced adrenal ferredoxin + 3 Oxygen <=> Aldosterone + 3 Oxidized adrenal ferredoxin + 4 H2O (R08949, EC 1.14.15.4)
  Calcitriol + 2 Reduced adrenal ferredoxin + 2 H+ + Oxygen <=> Calcitetrol + 2 Oxidized adrenal ferredoxin + H2O (R09515, EC 1.14.15.16)
  Calcidiol + 2 Reduced adrenal ferredoxin + 2 H+ + Oxygen <=> Secalciferol + 2 Oxidized adrenal ferredoxin + H2O (R09516, EC 1.14.15.16)
  2 Reduced adrenal ferredoxin + NADP+ + H+ <=> 2 Oxidized adrenal ferredoxin + NADPH (R10159, EC 1.18.1.2, 1.18.1.6)
  3alpha,7alpha,12alpha-Trihydroxy-5beta-cholestane + 6 Reduced adrenal ferredoxin + 6 H+ + 3 Oxygen <=> 3alpha,7alpha,12alpha-Trihydroxy-5beta-cholestanoate + 6 Oxidized adrenal ferredoxin + 4 H2O (R11142, EC 1.14.15.15)
  Secalciferol + 2 Reduced adrenal ferredoxin + 2 H+ + Oxygen <=> Calcitetrol + Oxidized adrenal ferredoxin + H2O (R11324, EC 1.14.15.18)
  Retinol + 2 Reduced adrenal ferredoxin + 2 H+ + Oxygen <=> all-trans-3,4-Didehydroretinol + 2 Oxidized adrenal ferredoxin + 2 H2O (R11952, EC 1.14.19.53)

Cross-references
  PubChem: 3931
